Pathway: NAD(+) biosynthesis
Organism: Yersinia pestis bv. Antiqua (strain Antiqua)

Class: Cofactor biosynthesis

Sub-pathway: deamido-NAD(+) from nicotinate D-ribonucleotide
Step 1 of 1: Probable nicotinate-nucleotide adenylyltransferase, gene nadD (YPA_2490), UniProt Q1C518, EC 2.7.7.18
  nicotinate beta-D-ribonucleotide + ATP + H(+) = deamido-NAD(+) + diphosphate [RHEA:22860]
  Function: Catalyzes the reversible adenylation of nicotinate mononucleotide (NaMN) to nicotinic acid adenine dinucleotide (NaAD).
  Evidence for the pathway: by sequence model

Sub-pathway: quinolinate from iminoaspartate
Step 1 of 1: Quinolinate synthase, gene nadA (YPA_0605), UniProt Q1CAE9, EC 2.5.1.72
  iminosuccinate + dihydroxyacetone phosphate => quinolinate + phosphate + 2 H2O + H(+) [RHEA:25888]
  Cofactors: [4Fe-4S] cluster
  Location: Cytoplasm
  Function: Catalyzes the condensation of iminoaspartate with dihydroxyacetone phosphate to form quinolinate.
  Evidence for the pathway: by sequence model
